samotolisib
Type: synthetic organic

Targets:
- mechanistic target of rapamycin kinase [MTOR] (inhibitor, inhibition; pIC50 6.8; human)
- phosphatidylinositol-4,5-bisphosphate 3-kinase catalytic subunit alpha [PIK3CA] (inhibitor, inhibition, selective; pIC50 8.2; human)
- phosphatidylinositol-4,5-bisphosphate 3-kinase catalytic subunit beta [PIK3CB] (inhibitor, inhibition; pIC50 7.1; human)
- phosphatidylinositol-4,5-bisphosphate 3-kinase catalytic subunit delta [PIK3CD] (inhibitor, inhibition; pIC50 7.4; human)
- phosphatidylinositol-4,5-bisphosphate 3-kinase catalytic subunit gamma [PIK3CG] (inhibitor, inhibition; pIC50 7.6; human)